Curated chemical-gene interactions, Comparative Toxicogenomics Database
Organism: organism not stated

The compound results in decreased activity of protein:
- CAPN2 (PMID 22964297)

Compound: N-(4-fluorophenylsulfonyl)-L-valyl-L-leucinal (MeSH C109145)
